BAMBI (BMP and activin membrane-bound inhibitor homolog (Xenopus laevis))
Signalling relations curated in SPIKE. Organism: Homo sapiens.

Interacts with: SOX30 (IP) [PMID 16189514]